Effect of L-carnitine on metabolism
Organism: Danio rerio. WikiPathways WP3992.
Classified as: skeletal muscle fiber; carnitine metabolic pathway; hepatocyte

Systemic regulation of L-carnitine in nutritional metabolism.

How the pathway is wired (the order is not curated; it follows the arrows of the diagram):
1. long-chain fatty acids => [Peroxisomal β-oxidation]
2. long-chain fatty acids => Acyl-CoA (catalysed by (acsl4b, acsl5, acsl1b, acsl3b, acsl3a, acsl4a, acsl1a))
3. Acyl-CoA + Carnitine => Acyl carnitine C16:2 (catalysed by (cpt1aa, cpt1ab, cpt1b))
4. Acyl carnitine C16:2 => Acyl carnitine C16:2 (catalysed by slc25a20)
5. Acyl carnitine C16:2 => Acyl-CoA (catalysed by cpt2)
6. Acyl-CoA => [β-oxidation]
7. [β-oxidation] => Acetyl-CoA
8. Acetyl-CoA => Acetyl-CoA (dashed line)
9. Acetyl-CoA -> [TCA cycle]
10. Acetyl-CoA => Malonyl-CoA (catalysed by acaca)
11. Malonyl-CoA => fatty acids (catalysed by fasn)
12. fatty acids => triglycerides (catalysed by dgat2)
13. [TCA cycle] -> Amino acid (catalysed by asns; dashed line)
14. [TCA cycle] -> L-malate (dashed line)
15. [TCA cycle] => [Electron Transport Chain]
16. Amino acid => proteins (dashed line)
17. Amino acid -> Acetyl-CoA + [TCA cycle] (catalysed by (glud1a, glud1b))
18. proteins => Amino acid
19. L-malate => L-malate (dashed line)
20. L-malate => Oxaloacetate (dashed line)
21. Oxaloacetate => Phosphoenolpyruvate (catalysed by pck1; dashed line)
22. Phosphoenolpyruvate => glucose (catalysed by g6pca.1 (g6pc1a.1); dashed line)
23. Phosphoenolpyruvate => pyruvate (catalysed by pk)
24. glucose => Phosphoenolpyruvate (catalysed by (pfkma, pfkmb))
25. pyruvate => pyruvate
26. pyruvate => Acetyl-CoA
27. [Electron Transport Chain] -> ATP
28. mtor -> proteins (dashed line)
29. Carnitine => Carnitine (dashed line)
30. Carnitine => Carnitine (catalysed by slc25a20)

Members (24): slc25a20, g6pc1a.1, acaca, asns, acsl4b, dgat2, acsl5, fasn, pk, glud1a, acsl1b, acsl3b, cpt2, acsl3a, cpt1aa, acsl4a, mtor, pck1, pfkma, pfkmb, acsl1a, glud1b, cpt1ab, cpt1b

Compounds: triglycerides, Acyl carnitine C16:2, Oxaloacetate, fatty acids, Malonyl-CoA, Acetyl-CoA, Acyl-CoA, Phosphoenolpyruvate, L-malate, proteins, pyruvate, Carnitine, glucose, ATP, long-chain fatty acids, Amino acid

Linked pathways: TCA cycle; Peroxisomal β-oxidation; β-oxidation; Electron Transport Chain
Diagram labels: Cytosol; Intermembrane Space
References:
- Li JM et al. (2017) Systemic regulation of L-carnitine in nutritional metabolism in zebrafish, Danio rerio. Sci Rep. PMID 28102299